Pathway figure: JAK/STAT signaling pathway and its regulation of mucosal barrier components
Paper: Research progress on regulatory mechanisms of mucosal barriers and their applications in allergic diseases. Yipeng Zhang, et al. Front Immunol. 2026 Jan 27;17(NA). PMC12886358, F5
Automatic matches of the figure's words to Homo sapiens gene names (unchecked): SOCS3, SOCS5, MUC2, STAT3, CDH1

Caption: JAK/STAT signaling pathway and its regulation of mucosal barrier components.This figure provides an overview of cytokine-driven JAK/STAT signaling in the mucosal barrier. At the top, representative cytokines (such as IL-4, IL-6, IL-13, IL-22 and IFN-γ) and their receptors are shown. In the middle, the receptor–JAK–STAT cascade is mapped (for example IL-6/IL-22–JAK1/JAK2/TYK2–STAT3, IL-4/IL-13–JAK–STAT6, IFN-γ–JAK1/JAK2–STAT1). At the bottom, STAT1/3/5/6 outputs are summarized, including epithelial proliferation and repair, regulation of tight-junction proteins, control of mucin genes (MUC5AC/MUC2), and basement-membrane remodeling via MMP-2/MMP-9 and ECM proteins. The SOCS family is indicated as a negative-feedback module that restrains excessive pathway activation.Key regulatory points(1) Epithelial cells: The IL-6/IL-22–STAT3 axis promotes epithelial proliferation, damage repair and barrier restitution; sustained overactivation, however, can amplify inflammation and disturb homeostasis.(2) TJs: JAK/STAT signaling maintains intercellular connections by upregulating claudins and ZO-1 (for example IL-6–STAT3–claudin-1/claudin-4); conversely, excessive IL-4/IL-13–STAT6 activation under allergic-type inflammation disrupts TJs and increases permeability.(3) Mucus layer: IL-4/IL-13–STAT6 directly binds to the promoters of MUC5AC and MUC2 and, together with co-activators such as CBP/p300, enhances transcription and mucus secretion; STAT3, activated by IL-6/IL-22, regulates epithelial secretion of antimicrobial proteins and repair factors, strengthening mucus-layer barrier function. Overactivation can cause mucus hypersecretion or an imbalanced mucus layer.(4) Basement membrane/ECM: STAT3-dependent regulation of MMP-2/MMP-9 and ECM proteins (fibronectin, laminin, type IV collagen) exerts a dual effect on basement-membrane degradation and repair. Disturbance of the STAT3-TIMP-1/MMP-9 dynamic equilibrium (for example excessive STAT3 phosphorylation) favors MMP-dominated basement-membrane degradation, leading to structural weakening and disease progression.Symbol legend: ‘→’ indicates activation/promotion; ‘┤’ indicates inhibition/negative feedback; ‘↔’ indicates synergy; ‘‘ indicates subordination; different colors represent different pathway mappings and functions
